Relations of Homo sapiens RNF152 in Comparative Toxicogenomics Database, through Pathway Commons

RNF152 is affected by 4,4'-sulfonyldiphenol [PMID 30616060, 30951980]; Lactic Acid [PMID 30851411]; N-methyl-4-phenylpyridinium [PMID 24810058]; O-methyleugenol [PMID 32234424]; S-(1,2-dichlorovinyl)-L-cysteine [PMID 35811015]; aflatoxin B1 [PMID 27153756, 30157460]; all-trans-retinoic acid [PMID 23724009]; arsenite(3-) [PMID 23974009]; benzo[a]pyrene [PMID 19770486, 27901495, 32234424]; bis(2-ethylhexyl) phthalate [PMID 28085963, 31163220]; bisphenol A [PMID 31601247]; butanal [PMID 26079696]; cyclosporin A [PMID 27989131]; dimethyl sulfoxide [PMID 24834073]; doxorubicin [PMID 29803840]; ethylparaben [PMID 37690743]; hydralazine [PMID 17183730]; lipopolysaccharide [PMID 35811015]; methylisothiazolinone [PMID 31629900]; perfluorononanoic acid [PMID 32588087]; polychlorobiphenyl [PMID 21334430]; sodium arsenite [PMID 29301061, 34032870]; torcetrapib [PMID 23228038]; urethane [PMID 28818685]; valproic acid [PMID 17183730, 29154799].